Complex: LIN-10-LIN-2-LIN-7 complex, LIN7A variant
Organism: Homo sapiens
Complex Portal accession: CPX-7744
Also called: CASK-Veli-Mint1 complex

Scaffolding complex which appears to act as a major organization hub for modulating cellular functions, such as neuronal synaptic transmission, and cell polarity establishment and maintenance, with four PDZ domains, an SH3-GK tandem, and a PTB domain not involved in complex formation and thus available for binding to various target proteins. May associate with the motor protein KIF17 (Q9P2E2) to transport vesicles containing N-methyl-D-aspartate (NMDA) receptor subunit NR2B (Q13224) along microtubules..

Properties: Complex formation requires heterodimerization of the L27 domains of CASK and LIN7A. The interaction between CASK and APBA1 is mediated by the CaMK domain of CASK. It is unclear if kinase activity is required in this complex.

Gene Ontology: membrane (GO:0016020); protein transport (GO:0015031)

Components:
1. LIN7A (Protein lin-7 homolog A, UniProt O14910)
2. CASK (Peripheral plasma membrane protein CASK, UniProt O14936)
3. APBA1 (Amyloid-beta A4 precursor protein-binding family A member 1, UniProt Q02410)

Reactome: R-HSA-6794330
Evidence: biological system reconstruction evidence based on inference from background scientific knowledge used in manual assertion (ECO:0005547)
References: PMID 15863617, PMID 10846156